Pathway figure: Role of the GH/IGF-1 axis in lifespan and healthspan: lessons from animal models
Paper: Role of the GH/IGF-1 axis in lifespan and healthspan: lessons from animal models. Darlene E. Berryman, et al. Growth Horm IGF Res. ;18(6):455-471. PMC2631405, F1
Automatic matches of the figure's words to Homo sapiens gene names (unchecked): IGF1, PTEN, PDK1, FOXO1
Automatic matches of the figure's words to Mus musculus gene names (unchecked): Gh, Loca1, Pten, Pdk1, Foxo1

Caption: Schematic adapted from two recent reviews[,]
